Glutamylpolyamine synthetase homologue (pauA7, PA5508)

Organism: Pseudomonas aeruginosa PAO1
Location: Cytoplasmic
General function: polyamine catabolic process, nitrogen compound metabolic process
Specific function: glutamate-ammonia ligase activity, catalytic activity

Gene Ontology
Function: glutamate-ammonia ligase activity; catalytic activity
Process: polyamine catabolic process; nitrogen compound metabolic process